Candidate Homo sapiens genes, from OCR of the figure and alias matching: FOXP3, CD4, GFAP, MBP

Caption: Schematic view of the potential mechanisms by which RNS60 protect motor neurons and ameliorate the neuromuscular impairment in ALS. In the motor neurons RNS60 activates the p-Akt mediated pro-survival pathway and prevents the decrease of Nrf2 mediated anti-oxidant response while reducing the mitochondrial alterations (reduced vacuoles) and oxidative stress (NT). RNS60 also enhances phosphorylation of p-Akt, and levels of Nrf2, in a subpopulation of protective astrocytes that lead to an overexpression of the IL-4. IL-4 then induces the polarization of CD68 microglia toward a prohealing M2 phenotype creating a neuroprotective environment. In the sciatic nerve RNS60 prevents demyelination by protecting Schwann cells through the p-Akt pro-survival pathway and this results in the reduced NMJ denervation. This, together with the increased of CD68 positive macrophage recruitment in the muscle and the consequent debris clearing and tissue remodeling, results in the amelioration of neuromuscular impairment. RNS60 may also exert its protective action through the activation of immunomodulatory Treg, known to be negatively correlated with the severity of ALS in patients and animal models
Paper: RNS60 exerts therapeutic effects in the SOD1 ALS mouse model through protective glia and peripheral nerve rescue. Antonio Vallarola, et al. J Neuroinflammation. 2018;15:65. PMC5833072, Fig. 11
Pathway figure: Schematic view of the potential mechanisms by which RNS60 protect motor neurons and ameliorate the neuromuscular impairment in ALS
